ADGRG5
Organism: Homo sapiens
Identifier: Q8IZF4
Protein name: Adhesion G protein-coupled receptor G5

Regulation collected from pathway and interaction resources:
- FOXP3 (Forkhead box protein P3) regulates transcription of ADGRG5 [HTRIdb; PMID 20554955]

Intercellular roles and location: adhesion, cell surface, extracellular, intracellular, matrix adhesion, plasma membrane, plasma membrane transmembrane, receptor, transmembrane